Ligand: aurora kinase inhibitor II
Type: synthetic organic

Targets:
- aurora kinase A [AURKA] (inhibitor, inhibition; pIC50 6.5; human; PMID 18077363)
- aurora kinase B [AURKB] (inhibitor, inhibition; pIC50 5.9; human; PMID 18077363)